EN1: pathway-derived functional interactions
Reactome functional interaction network. Organism: Homo sapiens.

EN1 is acted on by [catalysis, shared input] TCF7L1, TCF7L2.
EN1 is acted on by [catalysis] ARID1A, BCL9, CREBBP, CTNNB1, EP300, EP400, HELLS, HLTF, LEF1, PYGO1, PYGO2, SMAD1, SMAD4, SMARCA1, SMARCA2, SMARCA4, SMARCA5, SMARCAL1, SMARCB1, SMARCC1, SMARCC2, SMARCD1, SMARCD2, SMARCD3, SMARCE1, SRCAP.
EN1 is acted on by [expression control] CTBP2, SUZ12, TCF12.